Organism: Homo sapiens
Source: PhosphoSitePlus regulatory sites

Modified sites with a known effect (1):
- T499 phosphorylation: RGLSRQEtFDSETQE | function: activity, induced | process: apoptosis, induced | PMID 20194790

Protein: CACNB2 (calcium voltage-gated channel auxiliary subunit beta 2)
Protein type: Channel, calcium
UniProt: Q08289-2
